Organism: Homo sapiens
Source: HGNC, mainclass

Members (5):
DAPK1, DAPK2, DAPK3, STK17A, STK17B

Category: Death associated protein kinases